ath-miR172c
Arabidopsis thaliana, miRTarBase

Repressed targets (1):
- AP2, Integrase-type DNA-binding superfamily protein: 5'RACE (Functional MTI (Weak)), PMID 12586064
